Reaction: NADP(+) (MNXM5) + levopimaric acid (MNXM741029) + H2O (WATER) = levopimaradienal (MNXM734867) + O2 (MNXM735438) + NADPH (MNXM738702)
Mass and charge balanced.
Compounds:
- NADP(+) (MNXM5; chebi:58349), C21H25N7O17P3, charge -3, SMILES NC(=O)C1=CC=C[N+]([C@@H]2O[C@H](COP(=O)([O-])OP(=O)([O-])OC[C@H]3O[C@@H](N4C=NC5=C4N=CN=C5N)[C@H](OP(=O)([O-])[O-])[C@@H]3O)[C@@H](O)[C@H]2O)=C1
- levopimaric acid (MNXM741029; metacycM:CPD-8708), C20H29O2, charge -1, SMILES CC(C)C1=CC[C@H]2C(=C1)CCC1[C@](C)(C(=O)[O-])CCC[C@@]12C
- H2O (WATER; mnx:WATER), H2O, charge 0, SMILES [H]O[H]
- levopimaradienal (MNXM734867; metacycM:CPD-8707), C20H30O, charge 0, SMILES CC(C)C1=CC[C@H]2C(=C1)CCC1[C@]2(C)CCC[C@@]1(C)C=O
- O2 (MNXM735438; chebi:15379), O2, charge 0, SMILES O=O
- NADPH (MNXM738702; chebi:57783), C21H26N7O17P3, charge -4, SMILES NC(=O)C1=CN([C@@H]2O[C@H](COP(=O)([O-])OP(=O)([O-])OC[C@H]3O[C@@H](N4C=NC5=C4N=CN=C5N)[C@H](OP(=O)([O-])[O-])[C@@H]3O)[C@@H](O)[C@H]2O)C=CC1

The same reaction in each source database:
- ModelSEED: NADPH + O2 + levopimaradienal = H2O + NADP + L-Pimaric acid

Names: RXN-8518.c
EC numbers: 1.14.13.-
Source identifiers: ModelSEED rxn24975
MetaNetX MNXR177256
